menaquinol-6 biosynthesis

Source: MetaCyc pathway diagram

Processes:
1. demethylmenaquinol-6 + SAM => H+ + SAH + menaquinol-6
   catalysed by: UbiE

Identifier: PWY-5849
